eIK1
Plasmodium falciparum, iPTMnet

Note: the organism is that of the substrates

Substrates (phosphorylation sites) (1):
- eIF2alpha (eukaryotic translation initiation factor 2 subunit alpha): S59 (UniProt); PMID 19435497
